Organism: Homo sapiens
Source: CellTypist, cell subtype

Members (8):
GPR25, MKI67, OR2A25, SYCP1, TCL1B, TOP2A, TRDC, XCR1

Category: Cycling gamma-delta T cells